Organism: Saccharomyces cerevisiae S288C
Assembly: Heterotetramer

Components:
- SNC1 (Synaptobrevin homolog 1, UniProt P31109), 1 copy
- TLG1 (t-SNARE affecting a late Golgi compartment protein 1, UniProt Q03322), 1 copy
- VTI1 (t-SNARE VTI1, UniProt Q04338), 1 copy
- TLG2 (t-SNARE affecting a late Golgi compartment protein 2, UniProt Q08144), 1 copy

Evidence: biological system reconstruction evidence based on paralogy evidence used in manual assertion (ECO:0005546)
References: PMID 16912714, PMID 11739407, PMID 9427746, PMID 24119662, PMID 20521906

Complex: Endosomal SNARE complex TLG2-VTI1-TLG1-SNC1
Complex Portal accession: CPX-5322

SNARE complex required for the fusion of endosomal vesicles with the trans-Golgi network. Mediates membrane fusion through the spontaneous assembly of four complementary SNARE (soluble N-ethylmaleimide-sensitive factor attachment protein receptors) motifs. SNAREs bind to each other in-trans, that is, with SNAREs anchored in each apposed tethered membrane. The assembly process leads to a tight connection between the fusing membranes and initiates membrane fusion.

Properties: When interacting sets of SNAREs are combined, the SNARE motifs spontaneously associate to form elongated coiled coils of four intertwined, parallel alpha-helices (a SNAREpin), with each helix being provided by a different SNARE motif. The centre of the bundle contains 16 stacked layers of interacting side chains. These layers are largely hydrophobic, except for a central 0 layer that contains three highly conserved glutamine (Q) residues and one highly conserved arginine (R) residue. SNARE motifs are classified into Qa-, Qb-, Qc- and R-SNAREs and the hetero-oligomeric SNARE complexes that drive membrane fusion require that each parallel four-helix bundles is invariant and contains one each of the Qa-, Qb-, Qc- and R-SNAREs.

Gene Ontology: endosome membrane (GO:0010008); Golgi membrane (GO:0000139); SNARE complex (GO:0031201); retrograde transport, endosome to Golgi (GO:0042147); endocytosis (GO:0006897); vesicle fusion with Golgi apparatus (GO:0048280); vesicle fusion (GO:0006906)